Organism: Arabidopsis thaliana
Source: PlantGSEA

Genes (21):
- AT1G72920 (Toll-Interleukin-Resistance (TIR) domain family protein)
- AT2G43590 (Chitinase family protein)
- AT3G04210 (Disease resistance protein (TIR-NBS class))
- AT3G05730 (defensin-like protein)
- AT4G36010 (Pathogenesis-related thaumatin superfamily protein)
- CLH1 (chlorophyllase 1)
- ERF15 (ethylene-responsive element binding factor 15)
- ERF4 (ethylene responsive element binding factor 4)
- MKK4 (mitogen-activated protein kinase kinase 4)
- MYB51 (myb domain protein 51)
- MYC2 (Basic helix-loop-helix (bHLH) DNA-binding family protein)
- PDF1.2 (plant defensin 1.2)
- PDF1.2b (plant defensin 1.2b)
- PEN2
- PR5 (pathogenesis-related protein 5)
- RBOHD (respiratory burst oxidase homologue D)
- RLK (receptor-like kinase)
- SCL8 (SCARECROW-like 8)
- TGA3 (transcription factor TGA3)
- THI2.2 (thionin 2.2)
- WRKY33 (WRKY DNA-binding protein 33)

Gene list: BETHKE_ERF104OE-PLANT_UP
Upregulated -selected genes  in ERF104OE plants (Table 1 PubmedID:19416906)
Collection: Literature
